DDT
Oryctolagus cuniculus, Comparative Toxicogenomics Database, MeSH D003634

Interactions in context:
- DDT promotes the reaction [Ryanodine binds to RYR1 protein] (PMID 31127943)

Effects on cell and tissue processes:
- DDT affects regulation of release of sequestered calcium ion into cytosol by sarcoplasmic reticulum, in Sarcoplasmic Reticulum (PMID 31127943)
